Organism: Escherichia coli K-12 MG1655
Location: Cell inner membrane; Multi-pass membrane protein
General function: Involved in transporter activity
Specific function: Involved in the import of threonine and serine into the cell, with the concomitant import of a proton (symport system)

Metabolites:
Hydrogen (gas); L-Serine; L-Threonine

Gene Ontology:
Component: cell part; integral to membrane; intrinsic to membrane; membrane part
Function: transporter activity
Process: establishment of localization; transport

References:
PMID 19376874

Protein: Threonine/serine transporter tdcC (tdcC, BWG_2824, UniProt C4ZR30); also called H(+)/threonine-serine symporter